# NEURL2 (neuralized E3 ubiquitin protein ligase 2)

Organism: Homo sapiens
Source: UbiBrowser, known E3 ligase substrates

E3 family: SOCS_VHL_BC-box

Substrates (1):
- CTNNB1 (catenin beta 1): PMID 22199232
